L-threonine biosynthesis in Salmonella heidelberg (strain SL476)

Class: Amino-acid biosynthesis

Sub-pathway: L-threonine from L-aspartate
Step 4 of 5: Homoserine kinase, gene thrB (SeHA_C0003), UniProt B4TIA4, EC 2.7.1.39
  L-homoserine + ATP = O-phospho-L-homoserine + ADP + H(+) [RHEA:13985]
  Location: Cytoplasm
  Evidence for the pathway: by sequence model
